2-chloroethyl ethyl sulfide
Cavia, Comparative Toxicogenomics Database, MeSH C031278

2-chloroethyl ethyl sulfide results in increased expression of protein:
- ATF2, CCND1, JUN, MAPK1, MAPK3, PCNA, TNF (PMID 19464336)
- SNCA (PMID 21898719)

2-chloroethyl ethyl sulfide results in increased phosphorylation of protein:
- MAPK1, MAPK3 (PMID 19464336)

2-chloroethyl ethyl sulfide results in increased activity of protein modified form:
- JUN (PMID 19464336)

2-chloroethyl ethyl sulfide results in decreased expression of protein:
- SLC6A3 (PMID 21898719)

Interactions in context:
- 2-chloroethyl ethyl sulfide affects the localization of and results in increased degradation of ADRB2 protein (PMID 19202564)
- [alpha-Tocopherol co-treated with delta-tocopherol co-treated with gamma-Tocopherol co-treated with Acetylcysteine] inhibits the reaction [2-chloroethyl ethyl sulfide results in increased expression of ATF2 protein] (PMID 19464336)
- [alpha-Tocopherol co-treated with gamma-Tocopherol co-treated with delta-tocopherol co-treated with Acetylcysteine] inhibits the reaction [2-chloroethyl ethyl sulfide results in increased expression of CCND1 protein] (PMID 19464336)
- 2-chloroethyl ethyl sulfide results in increased activity of and results in increased expression of FOS protein (PMID 19464336)
- [alpha-Tocopherol co-treated with delta-tocopherol co-treated with gamma-Tocopherol co-treated with Acetylcysteine] inhibits the reaction [2-chloroethyl ethyl sulfide results in increased activity of and results in increased expression of FOS protein] (PMID 19464336)
- 2-chloroethyl ethyl sulfide results in increased activity of and results in increased expression of FOSB protein (PMID 19464336)
- [alpha-Tocopherol co-treated with delta-tocopherol co-treated with gamma-Tocopherol co-treated with Acetylcysteine] inhibits the reaction [2-chloroethyl ethyl sulfide results in increased activity of and results in increased expression of FOSB protein] (PMID 19464336)
- 2-chloroethyl ethyl sulfide results in increased activity of and results in increased expression of FOSL1 protein (PMID 19464336)
- [alpha-Tocopherol co-treated with delta-tocopherol co-treated with gamma-Tocopherol co-treated with Acetylcysteine] inhibits the reaction [2-chloroethyl ethyl sulfide results in increased activity of and results in increased expression of FOSL1 protein] (PMID 19464336)
- 2-chloroethyl ethyl sulfide affects the activity of and results in increased expression of FOSL2 protein (PMID 19464336)
- [alpha-Tocopherol co-treated with delta-tocopherol co-treated with gamma-Tocopherol co-treated with Acetylcysteine] inhibits the reaction [2-chloroethyl ethyl sulfide affects the activity of and results in increased expression of FOSL2 protein] (PMID 19464336)
- [alpha-Tocopherol co-treated with delta-tocopherol co-treated with gamma-Tocopherol co-treated with Acetylcysteine] inhibits the reaction [2-chloroethyl ethyl sulfide results in increased activity of JUN protein modified form] (PMID 19464336)
- [alpha-Tocopherol co-treated with delta-tocopherol co-treated with gamma-Tocopherol co-treated with Acetylcysteine] inhibits the reaction [2-chloroethyl ethyl sulfide results in increased expression of JUN protein] (PMID 19464336)
- 2-chloroethyl ethyl sulfide results in increased activity of and results in increased expression of JUNB protein (PMID 19464336)
- [alpha-Tocopherol co-treated with delta-tocopherol co-treated with gamma-Tocopherol co-treated with Acetylcysteine] inhibits the reaction [2-chloroethyl ethyl sulfide results in increased activity of and results in increased expression of JUNB protein] (PMID 19464336)
- 2-chloroethyl ethyl sulfide results in increased activity of and results in increased expression of JUND protein (PMID 19464336)
- [alpha-Tocopherol co-treated with delta-tocopherol co-treated with gamma-Tocopherol co-treated with Acetylcysteine] inhibits the reaction [2-chloroethyl ethyl sulfide results in increased activity of and results in increased expression of JUND protein] (PMID 19464336)
- [alpha-Tocopherol co-treated with gamma-Tocopherol co-treated with delta-tocopherol co-treated with Acetylcysteine] inhibits the reaction [2-chloroethyl ethyl sulfide results in increased expression of MAPK1 protein] (PMID 19464336)
- [alpha-Tocopherol co-treated with gamma-Tocopherol co-treated with delta-tocopherol co-treated with Acetylcysteine] inhibits the reaction [2-chloroethyl ethyl sulfide results in increased expression of MAPK3 protein] (PMID 19464336)
- [alpha-Tocopherol co-treated with gamma-Tocopherol co-treated with delta-tocopherol co-treated with Acetylcysteine] inhibits the reaction [2-chloroethyl ethyl sulfide results in increased expression of PCNA protein] (PMID 19464336)
- [alpha-Tocopherol co-treated with gamma-Tocopherol co-treated with delta-tocopherol co-treated with Acetylcysteine] inhibits the reaction [2-chloroethyl ethyl sulfide results in increased expression of TNF protein] (PMID 19464336)
